# Oroxylin A
KEGG compound C22603
Also called: 6-Methoxybaicalein; 5,7-Dihydroxy-6-methoxyflavone

Properties
  Formula: C16H12O5
  Exact mass: 284.0685
  Mol weight: 284.26

Classification
  Dietary phytochemicals [br08012.html] > Flavonoids

Cross-references
  CAS: 480-11-5
  PubChem: 497619962
